Src (SRC proto-oncogene, non-receptor tyrosine kinase)
Bos taurus, PhosphoSitePlus kinase-substrate dataset

Notation: residue and position, then seven residues on each side, with modifiable residues in lower case

Substrates (2):
- ACP1 (acid phosphatase 1): Y132 QLIIEDPyyGNDADF in LMWPc (in vitro, mouse kinase); Y133 LIIEDPyyGNDADFE in LMWPc (in vitro, mouse kinase)
- GNAT1 (G protein subunit alpha transducin 1): Y142 CFDRASEyQLNDSAG in G-alpha (in vitro, rat kinase)
